Urea degradation in Cryptococcus deneoformans (strain JEC21 / ATCC MYA-565) (Cryptococcus neoformans var. neoformans serotype D)

Class: Nitrogen metabolism

Sub-pathway: CO(2) and NH(3) from urea (urease route)
Step 1 of 1: Urease, gene CNH01900, UniProt P0CS22, EC 3.5.1.5
  urea + 2 H2O + H(+) => hydrogencarbonate + 2 NH4(+) [RHEA:20557]
  Cofactors: Ni(2+)
  Regulation: The urease accessory proteins URE4, URE6 and URE7 are required for urease activity, URE7 supplying nickel for the functional urease.
  Evidence for the pathway: by similarity
